oryzalexin A, B, and C biosynthesis

Organisms with evidence: Oryza sativa Japonica Group
Source: MetaCyc

Reactions in order:
1. oryzalexin D + NAD(P)+ => oryzalexin B + NAD(P)H + H+ (EC 1.1.1.-; RXN-15466)
   enzyme: oryzalexin B synthase, gene not recorded
   enzyme: oryzalexin B synthase [Oryza sativa], encoded by MASL2 (Q7XL00), OsMAS (Os04g0179200), MASL1
2. oryzalexin B + NAD(P)+ => oryzalexin C + NAD(P)H + H+ (EC 1.1.1.-; RXN-15465)
   enzyme: oryzalexin C synthase [Oryza sativa], encoded by MASL2 (Q7XL00)
3. oryzalexin D + NAD(P)+ => oryzalexin A + NAD(P)H + H+ (EC 1.1.1.-; RXN-15464)
   enzyme: oryzalexin A synthase [Oryza sativa], encoded by MASL2 (Q7XL00)
4. oryzalexin A + NAD(P)+ => oryzalexin C + NAD(P)H + H+ (EC 1.1.1.-; RXN-15467)
   enzyme: oryzalexin C synthase [Oryza sativa], encoded by OsMAS (Os04g0179200), MASL2 (Q7XL00), MASL1
   enzyme: oryzalexin C synthase, gene not recorded (protein oryzalexin B synthase)

Genes (3): MASL2, OsMAS, MASL1

Identifier: PWY-7489
Pathway class: Terpenoid Phytoalexin Biosynthesis
Linked pathways: oryzalexin D -> oryzalexin D and E biosynthesis
Expected taxonomic range: Poaceae
Expected taxonomic range: Poaceae
